# DVU2956 - Desulfovibrionales

Organism: Desulfovibrionales
Source: RegPrecise 3
Regulator type: Transcription factor
Genomes: Desulfovibrio vulgaris Hildenborough (10 genes); Desulfovibrio vulgaris str. Miyazaki F (10 genes); Desulfomicrobium baculatum DSM 4028 (9 genes); Desulfovibrio magneticus RS-1 (9 genes)
Most common sites: GCGGTAATTTTTTGCCGC, GCGGCAACATTCTGCCGC, CCGGCAATTTGTTGCCGG, GCGGAAAATTTCTGCCGT, CCGGCAATTTCTTGCCGG, GCGGCAATATTTTGCCGT

Regulated gene orthologs, most conserved first:
- ntrC (PAS modulated sigma54 specific transcriptional regulator, Fis family): 1 of 4 genomes (DVU2960)

Regulator family: Fis
